Pathway figure: A working model proposed for biotin metabolism and BioR-mediated regulation in Paracoccus denitrificans
Paper: Paracoccus denitrificans possesses two BioR homologs having a role in regulation of biotin metabolism. Youjun Feng, et al. Microbiologyopen. 2015 Aug;4(4):644-659. PMC4554459, F1
Automatic matches of the figure's words to Homo sapiens gene names (unchecked): NDUFAB1, MFAP1

Caption: A working model proposed for biotin metabolism and BioR-mediated regulation in Paracoccus denitrificans. (A) Schematic diagram for the two bacterial biotin-acquiring strategies (biotin biosynthetic pathway and biotin transport/uptake route). (B) Two half-reactions of BirA-proceeded AccB biotinylation. (C) BioR represses biotin biosynthesis pathway in Agrobacterium tumefaciens. (D) Negative autoregulation of BioR and its repression of both biotin biosynthesis pathway and biotin transport system in Brucella. (E) Complex regulation network of biotin metabolism by two BioR proteins in P. denitrificans. KAPA, 7-keto-8-aminopelargonic acid; DAPA, 7, 8-diaminopelargonic acid; DTB, dethiobiotin; AMTOB, S-adenosyl-2-oxo-4-methylthiobutyric acid; SAM, S-adenosyl methionine. BioF, 7-keto-8-amino pelargonic acid synthase; BioA, 7,8-diaminopelargonic acid aminotransferase; BioD, dethiobiotin synthase; BioB, biotin synthase; BirA, biotin protein ligase.
